# uncharacterized protein
KEGG ortholog K09704

## Genes in model organisms
Schizosaccharomyces pombe (fission yeast): mug157
